Pathway figure: Estrogen receptor (ER) and pan-HER signaling inhibition has synergistic activity and leads to gene expression changes associated with good prognosis in non-small cell lung cancer (NSCLC)
Paper: Hormone gene signature guides a novel therapeutic opportunity to improve sensitivity to HER family inhibition in lung cancer. Zachary A. Yochum, et al. Transl Lung Cancer Res. 2020 Aug;9(4):1599-1605. PMC7481617, F1
Text mining of the figure suggests these Homo sapiens genes: AREG, EGF, EGFR, CXXC5, PGR, JUN, FOS, MIA, GRB7, FOXC1

Caption: Estrogen receptor (ER) and pan-HER signaling inhibition has synergistic activity and leads to gene expression changes associated with good prognosis in non-small cell lung cancer (NSCLC). In the discussed report, the authors demonstrate that fulvestrant and dacomitinib, a pan-HER family inhibitor, has synergistic activity in NSCLC including tumors without effective therapies such as those with KRAS mutations. Interestingly, the authors demonstrate that single-agent fulvestrant or dacomitinib led to upregulation of the other pathway. ER upregulates HER signaling through increasing expression of HER ligands, while it remains largely unclear how ER expression is upregulated by HER signaling. This reciprocal upregulation was prevented with combination therapy. The activity of this combination was associated with downregulation of the activator protein-1 (AP-1) and cAMP response element binding protein (CREB) transcription factors and reversal of a seven-gene signature previously implicated in poor prognosis in NSCLC. Future studies are needed to determine whether there are additional molecular targets of this combination, which genes/pathways are required for activity of the combination, and the mechanisms by which this combination leads to synergistic activity in NSCLC. A portion of this figure was created using modified Servier Medical Art templates, which are under a Creative Commons Attribution 3.0 Unported License: https://smart.servier.com. E, estrogen; ERE, estrogen response element; TRE, TPA response element; CRE, cAMP response element; EMT, epithelial-mesenchymal transition.
